Pathways of DHT synthesis from adrenal DHEA
Dihydrotestosterone synthesis bypasses testosterone to drive castration-resistant prostate cancer. Kai-Hsiung Chang, et al. Proc Natl Acad Sci U S A. 2011 Aug 16;108(33):13728-13733. PMC3158152, F1

Pathways of DHT synthesis from adrenal DHEA. DHEA is converted by 3β-hydroxysteroid dehydrogenase/isomerase (3βHSD) to AD. In the conventional pathway, AD is first transformed to T (red arrow), which is then converted by SRD5A to DHT. In the alternative pathway, AD is the principal substrate for SRD5A and is converted to 5α-dione (blue arrow), a necessary precursor to DHT. Both 5α-dione and DHT are reversibly interconvertible by 3α-hydroxysteroid dehydrogenases (3αHSD) to the other 5α-reduced steroids, androsterone (AST) and 5α-androstane-3α,17β-diol (Adiol), respectively.

Automatic matches of the figure's words to Homo sapiens gene names (unchecked): GOT1, SLC17A5, HSD3B1, AKR1C4, DHRS9, HSD17B1
